Relations of Homo sapiens KCNMA1 in HumanCyc, through Pathway Commons
Pathway Commons derived these pairs by rule from the database's reactions. Any PMIDs belong to those reactions, and may not test the pair.

KCNMA1 catalyses a step that follows the step catalysed by SLC24A1.
KCNMA1 catalyses a step that precedes the step catalysed by SLC24A1.
KCNMA1 controls transport of the chemical potassium(1+) [PMID 9023774, 9230439, 9452476, 9831708, 10025409, 10219239 and 51 more].